Triple jeopardy in ageing: COVID-19, co-morbidities and inflamm-ageing
Triple jeopardy in ageing: COVID-19, co-morbidities and inflamm-ageing. Irene Maeve Rea, et al. Ageing Res Rev. 2022 Jan;73:101494-101494. PMC8530779, F8

Inflammasome NLRP3 initiates the cytokine cascade/storm using NF-kB pathway. (A) Direct stimulation of inflammasome NLRP3 is triggered by viral protein from SARS-CoV-2 through TLR 3 signalling. (B) Non-direct stimulation occurs through host-intrinsic mechanisms such as DAMPS - oxidation of phospolipids from alveolar epithelial/endothelial membranes, ROS, ATP, necrotic cells and pyroptosis. (C) NLRP3 inflammasome activation induces the production of mature IL-1β and IL-18 from inactive pro-IL-1β and pro-IL-18 precursors by caspase-1, which initiates a cytokine cascade. (D) The pro-inflammatory cytokines including L-6, IL-2, TNF-α, in turn stimulate production of IL-17 and IFN-γ which can activate the JAK-STAT or NF-κB signalling via binding to their receptors expressed on immune cells, to induce more production of pro-inflammatory genes, forming a positive feedback to trigger hyperinflammation and the threshold of cytokine storm. TLR3, Toll-Like Receptor 3; NLRP3, NLR family pyrin domain containing 3, DAMPs, Danger Associated Molecular Patterns; ROS, Reactive Oxygen Species; ATP, Adenosine Triphosphate; PLs, phospholipids; JAK-STAT, Janus kinase-signal transducer and activator of transcription.

Possible Homo sapiens genes, matched automatically to the figure's text: NFKB1, LINC00689, IL13, IL18, RELA, RELB, REL, NFKB2, TNF, ATP8A2, CTSC, CDIPT
